Phospholipid metabolism in Caldicellulosiruptor bescii (strain ATCC BAA-1888 / DSM 6725 / KCTC 15123 / Z-1320) (Anaerocellum thermophilum)

Class: Lipid metabolism

Member: Phosphate acyltransferase, gene plsX (Athe_1153), UniProt B9MRF0, EC 2.3.1.274
  a fatty acyl-[ACP] + phosphate = an acyl phosphate + holo-[ACP] [RHEA:42292]
  Location: Cytoplasm
  Function: Catalyzes the reversible formation of acyl-phosphate (acyl-PO(4)) from acyl-[acyl-carrier-protein] (acyl-ACP). This enzyme utilizes acyl-ACP as fatty acyl donor, but not acyl-CoA.
  Evidence for the pathway: by sequence model
